# The Brucella-Rhizobium Porin (BRP) Family (TC 1.B.4)

Transporter Classification Database family. Class 1: Channels/Pores; subclass 1.B: β-Barrel Porins. Superfamily: Outer Membrane Pore-forming Protein I (OMPP-I) Superfamily. 21 transport systems.

1.B.4.1.1  Fusion porin protein of 1115 aas with two domains that are homologous to members of family 1.B.4 at the N- and C-termini of this protein and a central domain homologous to members of family 1.B.13 proteins. These fusion proteins are found in several closely related species of α-proteobacteria such as those in the genuses, Methylosinus and Methylocystis (BL Reddy and MH Saier, unpublished observations).
  Example: Fusion porin protein of Methylosinus trichosporium [Proteobacteria]
  Substrates: molecule
  Protein: D5QKY7 - Putative uncharacterized protein - Methylosinus trichosporium OB3b - 1 TMS

1.B.4.1.2  Fusion porin protein of 840 aas with an N-terminal domain that is homologous to members of family 1.B.13, and a C-terminal domain that is homologous to members of family 1.B.4 proteins. It is 60% identical to the last two domains in 1.B.4.2.15 but it lacks the N-terminal domain of that protein.
  Example: Fusion protein of Methylosinus trichosporium [Proteobacteria]
  Substrates: molecule
  Protein: D5QU82 - Putative uncharacterized protein - Methylosinus trichosporium OB3b - 1 TMS

1.B.4.2.2  Uncharacterized porin homologue of 242 aas. Shows similarity with 9.B.184.1.1 which also shows similarity with members of 1.B.6; it is likely to be a porin.
  Example: Putative porin of Bradyrhizobium sp. ORS 285 [Proteobacteria]
  Substrates: molecule
  Protein: H0S044 - Uncharacterized protein - Bradyrhizobium sp. ORS 285 - 1 TMS

1.B.4.2.3  Putative porin
  Example: Putative porin of Rhizobium sp. AP16 [α-Proteobacteria]
  Substrates: molecule
  Protein: J2DEW0 - Outer membrane autotransporter barrel domain-containing protein - Rhizobium sp. AP16 - 1 TMS

1.B.4.2.4  Putative porin
  Example: Putative porin of Bradyrhizobium japonicum [α-Proteobacteria]
  Substrates: molecule
  Protein: G7DE39 - Putative uncharacterized protein - Bradyrhizobium japonicum USDA 6 - 1 TMS

1.B.4.2.5  Putative porin of 252 aas
  Example: Porin of Bradyrhizobium sp. [Proteobacteria]
  Substrates: molecule
  Protein: I0G170 - Putative outer-membrane protein - Bradyrhizobium sp. S23321

1.B.4.2.6  Porin of 252 aas
  Example: Porin of Xanthobacter autotrophicus [Proteobacteria]
  Substrates: molecule
  Protein: A7IHU2 - Porin - Xanthobacter autotrophicus (strain ATCC BAA-1158 / Py2) - 1 TMS

1.B.4.2.7  Putative porin of 289 aas
  Example: Putative porin of Methylobacterium extorquens [Proteobacteria]
  Substrates: molecule
  Protein: C7CHR7 - Putative outer-membrane immunogenic protein - Methylobacterium extorquens (strain DSM 5838 / DM4) - 3 TMS

1.B.4.2.8  Porin of 241 aas
  Example: Porin of Nitrobacter winogradskyi [Proteobacteria]
  Substrates: molecule
  Protein: Q3SW29 - Possible outer membrane protein - Nitrobacter winogradskyi (strain Nb-255 / ATCC 25391) - 2 TMS

1.B.4.2.9  Probable carbohydrate-selective outer membrane porin, OprB, of 302 aas (Brunen et al. 1991).
  Example: OMP of Acidovorax delafiedii [Proteobacteria]
  Substrates: carbohydrate
  Protein: C5T986 - Carbohydrate-selective porin OprB - Acidovorax delafieldii 2AN - 1 TMS

1.B.4.2.10  Hypothetical protein of 259 aas
  Example: HP of Coxiella burnetii [Proteobacteria]
  Protein: A9KBP0 - Hypothetical exported membrane spanning protein - Coxiella burnetii (strain Dugway 5J108-111) - 5 TMS

1.B.4.2.11  Putative porin of 200 aas
  Example: PP of Octadecabacter antarcticus [Proteobacteria]
  Substrates: molecule
  Protein: M9R5G0 - Uncharacterized protein - Octadecabacter antarcticus 307 - 1 TMS

1.B.4.2.12  Putative porin of 233 aas
  Example: PP of Azorhizobium caulinodans [Proteobacteria]
  Substrates: molecule
  Protein: A8INA9 - Outer membrane protein Omp31 - Azorhizobium caulinodans (strain ATCC 43989 / DSM 5975 / ORS 571) - 1 TMS

1.B.4.2.13  Porin of 240 aas
  Example: Porin of Brucella canis [Proteobacteria]
  Substrates: molecule
  Protein: A9MB71 - Porin - Brucella canis (strain ATCC 23365 / NCTC 10854) - 1 TMS

1.B.4.2.14  Putative porin of 199 aas
  Example: PP of Octadecabacter antarcticus [Proteobacteria]
  Substrates: molecule
  Protein: Q0FSY8 - Possible outer membrane protein - Pelagibaca bermudensis HTCC2601

1.B.4.2.15  Outer membrane immunogenic protein, Omp31BacteriaOmp31 of Brucella melitensis (Q45322)
  Substrates: molecule
  Protein: omp31 (P0A3U4) - 31 kDa outer-membrane immunogenic protein - Brucella melitensis biotype 1 (strain ATCC 23456 / CCUG 17765 / NCTC 10094 / 16M) - 1 TMS - Cell outer membrane
  PMIDs: 8751924, 11756688

1.B.4.2.16  High affinity Mn2+ (but not Co2+ or Cu2+) porin, MnoP (675 aas) (Hohle et al., 2011). This protein seems to be a fusion protein between an Omp_b-br1 family porin (N-terminus) and an OprB porin (C-terminus). It shows little sequence similiarity with the OprB family proteins of 1.B.19.
  Example: MnoP of Bradyrhizobium japonicum (Q89Y60) [Bacteria]
  Substrates: manganese(2+)
  Protein: Q89Y60 - Blr0095 protein - Bradyrhizobium japonicum - 1 TMS
  PMIDs: 12597275
  Pfam: PF04966

1.B.4.2.17  Opacity protein of 188 aas
  Example: Opacity protein of Sphingomonas witichii [Proteobacteria]
  Protein: A5VA32 - Opacity protein and related surface antigens-like protein - Sphingomonas wittichii (strain RW1 / DSM 6014 / JCM 10273)

1.B.4.2.18  Outer membrane porin, Omp25c, of 228 aas. The collective Th1 plus Th2 immune responses induced by Omp25c protects against Brucella infections (Paul et al. 2018).
  Example: Omp25c of Brucella abortus
  Substrates: molecule
  Protein: Q64JC7 - Omp25c - Brucella abortus - 1 TMS

1.B.4.2.19  RopB of 211 aas and 1 N-terminal TMS. RopA (TC# 1.B.70.1.2) and RopB, which have β-barrel structures, may be involved in the control of plant-microbial symbiosis. Kosolapova et al. 2019 demonstrated that the full-length RopA and RopB proteins form amyloid fibrils in vitro. These fibrils are β-sheet-rich, bind Thioflavin T (ThT), exhibit green birefringence upon staining with Congo Red (CR), and resist treatment with ionic detergents and proteases. Heterologously expressed RopA and RopB intracellularly aggregate in yeast and assemble into amyloid fibrils at the surface of E. coli. The capsules of the R. leguminosarum cells bind CR, exhibit green birefringence, and contain fibrils of RopA and RopB in vivo (Kosolapova et al. 2019).
  Example: RopB of Rhizobium leguminosarum
  Protein: AUW41727.1 - 22 kDa outer membrane protein - Rhizobium leguminosarum - 1 TMS

1.B.4.2.20  Omp25 porin of 213 aas. Omp25, LPS and peptidoglycan are incorporated at the new pole and the division site, the expected growth sites (Vassen et al. 2019).
  Example: Omp25 of Brucella abortus biovar 1
  Protein: omp25 (Q44664) - 25 kDa outer-membrane immunogenic protein - Brucella abortus biovar 1 (strain 9-941) - 1 TMS - Cell outer membrane